PTPA (Homo sapiens): relations recorded in INOH
These relations were computed from reaction records, so a cited paper may support only one of the underlying steps. Where INOH names a whole class, such as kinases, every member is listed, tested or not.

PTPA controls phosphorylation of ARAF [PMID 17097148]; BRAF [PMID 17097148]; RAF1 [PMID 17097148].